USP49 and SIRT7 inhibition of AKT1 via PHLPP1-mediated dephosphorylation of AKT1 (Human)
GO-CAM causal activity model. Organism: Homo sapiens.

Steps, upstream to downstream:
1. cysteine-type deubiquitinase activity, enabled by USP49 [direct assay: PMID 28363942]
   input: FKBP5 [PMID 28363942]
   occurs in: cytoplasm [PMID 28363942]
   part of: protein deubiquitination (part of negative regulation of phosphatidylinositol 3-kinase/protein kinase B signal transduction) [PMID 28363942]
   directly positively regulates (+) step 3 (FKBP5 protein-macromolecule adaptor activity) [direct assay: PMID 28363942]

2. NAD-dependent protein lysine deacetylase activity, enabled by SIRT7 [direct assay: PMID 24207024]
   input: FKBP5 [PMID 28147277]
   occurs in: cytoplasm [PMID 28147277]
   part of: negative regulation of phosphatidylinositol 3-kinase/protein kinase B signal transduction [PMID 28147277]
   directly positively regulates (+) step 3 (FKBP5 protein-macromolecule adaptor activity) [direct assay: PMID 24207024]

3. protein-macromolecule adaptor activity, enabled by FKBP5 [direct assay: PMID 28147277]
   input: PHLPP1 [PMID 28147277]; AKT1 [PMID 28147277]
   occurs in: cytoplasm [PMID 28147277]
   part of: negative regulation of phosphatidylinositol 3-kinase/protein kinase B signal transduction [PMID  28363942]
   provides input for step 4 (PHLPP1 protein serine/threonine phosphatase activity) [direct assay: PMID 28147277]

4. protein serine/threonine phosphatase activity, enabled by PHLPP1 [direct assay: PMID 28147277]
   input: AKT1 [PMID 28363942]
   occurs in: cytoplasm [PMID 28147277]
   part of: negative regulation of phosphatidylinositol 3-kinase/protein kinase B signal transduction [PMID 17386267]
   directly negatively regulates (-) step 5 (AKT1 protein serine/threonine kinase activity) [direct assay: PMID 28147277]

5. protein serine/threonine kinase activity, enabled by AKT1 [direct assay: PMID 10102273]
   occurs in: cytoplasm [PMID 26440888]
   part of: phosphatidylinositol 3-kinase/protein kinase B signal transduction [PMID 28147277]

Gene products: AKT1, FKBP5, PHLPP1, SIRT7, USP49